caffeine degradation IV (bacteria, via demethylation and oxidation)

Organisms with evidence: Pseudomonas putida, Mus musculus, Rattus norvegicus, Homo sapiens, Arabidopsis thaliana, Escherichia coli str. K-12 substr. MG1655
Source: MetaCyc
The source copy stores no step order; order and directions below are inferred from shared metabolites.

Identifier: PWY-6632
Pathway class: Caffeine Degradation
Sub-pathways: caffeine degradation III (bacteria, via demethylation)
Expected taxonomic range: Bacteria
Key reactions: theobromine oxidase; caffeine N1-demethylase (NADH); caffeine N1-demethylase (NADH)

Reactions in order:
1. caffeine + NAD(P)H + oxygen + H+ => paraxanthine + NAD(P)+ + formaldehyde + H2O (EC 1.14.13.179; RXN-13106)
   enzyme: caffeine N3-demethylase [Pseudomonas putida], encoded by ndmD (H9N291) + ndmB (H9N290)
2. paraxanthine + NAD(P)H + oxygen + H+ => 7-methylxanthine + NAD(P)+ + formaldehyde + H2O (EC 1.14.13.178; RXN-11517)
   enzyme: paraxanthine N1-demethylase [Pseudomonas putida], encoded by ndmD (H9N291) + ndmA (H9N289)
3. caffeine + NAD(P)H + oxygen + H+ => theobromine + NAD(P)+ + formaldehyde + H2O (EC 1.14.13.178; RXN-11513)
   enzyme: caffeine demethylase, gene not recorded; activated by Co2+
   enzyme: caffeine N1-demethylase [Pseudomonas putida], encoded by ndmD (H9N291) + ndmA (H9N289)
   enzyme: caffeine demethylase, gene not recorded
4. theobromine + NAD(P)H + oxygen + H+ => 7-methylxanthine + NAD(P)+ + formaldehyde + H2O (EC 1.14.13.179; RXN-11516)
   enzyme: theobromine N3-demethylase [Pseudomonas putida], encoded by ndmD (H9N291) + ndmB (H9N290)
   enzyme: theobromine N3-demethylase, gene not recorded (protein theobromine demethylase subunit); inhibited by Zn2+
5. 7-methylxanthine + NAD(P)H + oxygen + H+ => xanthine + NAD(P)+ + formaldehyde + H2O (EC 1.14.13.128; RXN-11518)
   enzyme: 7-methylxanthine demethylase, gene not recorded; activated by Ca2+, Mg2+; inhibited by Ag+, Hg2+, Zn2+, Cu2+, Fe2+, Co2+
   enzyme: methylxanthine N7-demethylase [Pseudomonas putida], encoded by ndmE (R9TPE4) + ndmD (H9N291) + ndmC (M1EY73)
   follows step 2
6. xanthine + oxygen + H2O => urate + hydrogen peroxide (EC 1.17.3.2; XANTHINE-OXIDASE-RXN)
   enzyme: xanthine oxidase, gene not recorded (protein xanthine oxidase 61.8 kDa subunit + xanthine oxidase 65.6 kDa subunit + xanthine oxidase 71 kDa subunit)
   enzyme: xanthine oxidase [Mus musculus], encoded by Xdh (Q00519); cofactors: FAD
   enzyme: xanthine oxidase [Rattus norvegicus], encoded by Xdh (P22985); cofactors: a [2Fe-2S] iron-sulfur cluster, MoO2-molybdopterin cofactor, FAD; inhibited by allopurinol
   enzyme: xanthine oxidase, gene not recorded (protein xanthine oxidase monomer); cofactors: a [2Fe-2S] iron-sulfur cluster, FAD, molybdopterin
   enzyme: xanthine oxidase [Homo sapiens], encoded by XDH
7. xanthine + NAD+ + H2O <=> urate + NADH + H+ (EC 1.17.1.4; RXN0-901)
   enzyme: xanthine dehydrogenase [Arabidopsis thaliana], encoded by XDH1 (At4g34890); inhibited by potassium cyanide, allopurinol, p-hydroxymercuribenzoate
   enzyme: xanthine dehydrogenase [Homo sapiens], encoded by XDH (P47989), XDH
   enzyme: xanthine:NAD+ oxidoreductase, gene not recorded (protein xanthine dehydrogenase subunit); cofactors: Se0, FAD, MoO2-molybdopterin cofactor, Fe3+
   enzyme: xanthine dehydrogenase [Rattus norvegicus], encoded by Xdh (P22985); cofactors: a [2Fe-2S] iron-sulfur cluster, MoO2-molybdopterin cofactor, FAD
   enzyme: xanthine dehydrogenase, gene not recorded; cofactors: FMN, Mo2+
   enzyme: xanthine dehydrogenase [Mus musculus], encoded by Xdh (Q00519)
   enzyme: xanthine dehydrogenase, gene not recorded (protein xanthine dehydrogenase α subunit + xanthine dehydrogenase β subunit + xanthine dehydrogenase γ subunit); cofactors: Se0, FAD, an iron-sulfur cluster, MoO2-molybdopterin cofactor; inhibited by hydrogen cyanide
   enzyme: xanthine dehydrogenase, gene not recorded
   enzyme: xanthine:NAD+ oxidoreductase [Escherichia coli], encoded by xdhA (b2866) + xdhB (b2867) + xdhC (b2868); cofactors: cytidylyl molybdenum cofactor
   follows step 5
8. 7-methylxanthine + oxygen + H2O => 7-methylurate + hydrogen peroxide (RXN-11521)
   enzyme: 7-methylxanthine oxidase, gene not recorded (protein xanthine oxidase 61.8 kDa subunit + xanthine oxidase 65.6 kDa subunit + xanthine oxidase 71 kDa subunit)
   follows step 2, 4
9. theobromine + oxygen + H2O => 3,7-dimethylurate + hydrogen peroxide (RXN-11519)
   enzyme: theobromine oxidase, gene not recorded (protein xanthine oxidase 61.8 kDa subunit + xanthine oxidase 65.6 kDa subunit + xanthine oxidase 71 kDa subunit)
   follows step 3
10. paraxanthine + oxygen + H2O => 1,7-dimethylurate + hydrogen peroxide (RXN-11520)
   enzyme: paraxanthine oxidase, gene not recorded (protein xanthine oxidase 61.8 kDa subunit + xanthine oxidase 65.6 kDa subunit + xanthine oxidase 71 kDa subunit)
   follows step 1

Genes (11): ndmD, ndmB, ndmA, ndmE, ndmC, Xdh, XDH, XDH1, xdhA, xdhB, xdhC
